# EPM2A
Organism: Homo sapiens
Identifier: B3EWF7
Protein name: Laforin, isoform 9

Regulation collected from pathway and interaction resources:
NHLRC1 (E3 ubiquitin-protein ligase NHLRC1) inhibits EPM2A [BioGRID, HINT, IntAct, Lit-BM-17, SIGNOR, Wang; PMID 21505799, 26546463, 15930137, 16115820, 18029386, 22578008, 23922729, 26648032, 30041081, 33961781, 18617530]
PRKAA1+PRKAA2+PRKAB1+PRKAB2+PRKAG1+PRKAG2+PRKAG3 complex activates EPM2A [SIGNOR; PMID 18029386, 21728993]
PRKAA1 (5'-AMP-activated protein kinase catalytic subunit alpha-1) acts on EPM2A [PhosphoSite, iPTMnet; PMID 21728993]
PRKAA2 (5'-AMP-activated protein kinase catalytic subunit alpha-2) acts on EPM2A [dbPTM; PMID 21728993]
PRKAB1 (5'-AMP-activated protein kinase subunit beta-1) acts on EPM2A [dbPTM; PMID 21728993]
AR (Androgen receptor) regulates transcription of EPM2A [HTRIdb; PMID 20610535]
Binding partners, no direction known: EPM2A [HINT, Lit-BM-17; PMID 14532330, 23922729, 25538239, 25544560, 26493215, 30041081, 18617530]; EPM2A [HINT, Lit-BM-17; PMID 14532330, 23922729, 25538239, 25544560, 26493215, 30041081, 18617530]; PPP1R3D [HINT, Lit-BM-17; PMID 23624058, 30041081]

Intercellular roles and location: intracellular